SH2B2: pathway-derived functional interactions
Reactome functional interaction network. Organism: Homo sapiens.

SH2B2 acts on [activation] RHOQ.
SH2B2 is acted on by [activation, same complex, shared input] KIT, KITLG.
SH2B2 is acted on by [activation] INS, INSR, IRS1.
SH2B2 is functionally linked, without direction, to [same complex, shared input] CBL, CRK, FYN, JAK2, LCK, LYN, RAPGEF1, SORBS1, SRC, YES1.